SynGO synapse annotation of Gng4
Organism: Mus musculus
Type: Gene Ontology causal activity model
Rationale: Figure 1a: experimental design; to determine the specificities of G-protein Gβγ subunits for the SNARE complex upon activation of α2a-Adrenergic Receptor (ADRA2A), authors used synaptosomes collected from the brains of wild-type, α2aAR KO, and FLAG-α2a-Adrenergic Receptor mice and co-IP of SNAP25 and Gβγ. Figure 3, 7: anti-SNAP25 pulldown yields Gγ4 (GNG4) and the relative amount thereof was affected by epinephrine stimulation to activate the α2a-Adrenergic Receptor.. Experimental description: result section: "To determine the specificities of Gβγ subunits for the SNARE complex upon activation of α2aAR, we used synaptosomes collected from the brains of wild-type (WT), α2aAR KO, and FLAG-α2aAR mice." M&M: "Epinephrine (catalog E4642), prazosin (catalog P7791), and propranolol (catalog P0884) were purchased from Sigma-Aldrich." "For immunoprecipitations, rabbit anti-SNAP25 (Sigma-Aldrich, S9684) and rabbit ChromePure IgG (Jackson Immunoresearch, 011-030-003) were used."

Annotated activities:
1. activity of Gng4 [PMID 34932372]
   occurs in: synapse [PMID 34932372]

Gene products: Gng4